sox19a (ZFIN:ZDB-GENE-980526-102)
GO-CAM causal activity model. Organism: Danio rerio.

Annotated activities:
- sox19a acts causally upstream of or within positive regulation of DNA-templated transcription [PMID 16408288]
Other statements:
- sox19a (contributes to DNA-binding transcription factor activity) [PMID 16408288]
- sox19a (part of transcription regulator complex) [PMID 16408288]